Pathway figure: Simplified schematic diagram of the mammalian target of rapamycin complex 1 (mTORC1) signaling pathway and proposed cellular regulation of muscle protein synthesis in response to hypoxia, caloric restriction, insulin, muscle contraction, and leucine
Paper: Nutritional Strategies for the Preservation of Fat Free Mass at High Altitude. Stacie L. Wing-Gaia. Nutrients. 2014 Feb;6(2):665-681. PMC3942726, Figure 1
Possible Homo sapiens genes, matched automatically to the figure's text: TSC1, TSC2, RHEB, EEF2, RPS6

Caption: A simplified schematic diagram of the mammalian target of rapamycin complex 1 (mTORC1) signaling pathway and proposed cellular regulation of muscle protein synthesis in response to hypoxia, caloric restriction, insulin, muscle contraction, and leucine. Proteins labeled as gray are positive regulators of mTORC1 and/or muscle protein synthesis and proteins labeled black are negative regulators of mTORC1 and/or muscle protein synthesis. TSC1, tuberous sclerosis complex 1; TSC2, tuberous sclerosis complex 2; Rheb, Ras-homologue enriched in brain; REDD1, gene regulated in DNA damage responses and development; AMPKα, AMP-activated protein kinase alpha; PRAS40, proline-rich Akt substrate 40; Raptor, regulatory associated protein of mTOR; S6K1, p70 ribosomal S6 kinase 1; rpS6, ribosomal protein S6; eEF2, eukaryotic elongation factor 2; 4E-BP1, 4E binding protein 1; eIF-4F, eukaryotic initiation factor 4F; PA, phosphatidic acid; Akt, protein kinase B.
